Reaction: 2-exo-hydroxy-1,8-cineole + [Oxidized NADPH---hemoprotein reductase] + H2O = [Reduced NADPH---hemoprotein reductase] + 1,8-cineole + O2
Not balanced or not checked.
Compounds:
- 2-exo-hydroxy-1,8-cineole (MNXM1108171; chebi:16271), C10H18O2, charge 0, SMILES CC1(C)O[C@]2(C)CC[C@H]1C[C@@H]2O
- [Oxidized NADPH---hemoprotein reductase] (MNXM729103; keggC:C03161)
- H2O (WATER; mnx:WATER), H2O, charge 0, SMILES [H]O[H]
- [Reduced NADPH---hemoprotein reductase] (MNXM728239; keggC:C03024)
- 1,8-cineole (MNXM734504; chebi:27961), C10H18O, charge 0, SMILES CC1(C)O[C@]2(C)CC[C@H]1CC2
- O2 (MNXM735438; chebi:15379), O2, charge 0, SMILES O=O

The same reaction in each source database:
- KEGG: 1,8-Cineole + [Reduced NADPH---hemoprotein reductase] + Oxygen <=> 2-exo-Hydroxy-1,8-cineole + [Oxidized NADPH---hemoprotein reductase] + H2O

Names: 1,8-cineole,[reduced NADPH---hemoprotein reductase]:oxygen oxidoreductase (2-exo-hydroxylating); 1,8-cineole 2-exo-monooxygenase
EC numbers: 1.14.14.56 (1,8-cineole 2-exo-monooxygenase)
Source identifiers: KEGG R10076
MetaNetX MNXR150417
